(1S,2Z)-5-amino-1-(3-{3-[(1E)-prop-1-en-1-yl]oxiran-2-yl}oxiran-2-yl)pent-2-en-1-ol (cpd33610) in ModelSEED biochemistry

formula C12H20NO3, charge 1, mass 226.295; SMILES C/C=C/C1OC1C1OC1[C@@H](O)/C=C\CC[NH3+]; InChIKey GRYXHWYSURJTKX-PCYVOSHWSA-O

MetaCyc CPD-19929

Formed in:
- O2 + FADH2 + (1E,3S,4Z)-7-amino-1-{3-[(1E)-prop-1-en-1-yl]oxiran-2-yl}hepta-1,4-dien-3-ol => H2O + FAD + (1S,2Z)-5-amino-1-(3-{3-[(1E)-prop-1-en-1-yl]oxiran-2-yl}oxiran-2-yl)pent-2-en-1-ol (rxn45591)
Consumed in:
- FAD + (1S,2Z)-5-amino-1-(3-{3-[(1E)-prop-1-en-1-yl]oxiran-2-yl}oxiran-2-yl)pent-2-en-1-ol <=> FADH2 + 2-(3-{3-[(1E)-prop-1-en-1-yl]oxiran-2-yl}oxiran-2-yl)-5,6-dihydro-1H-pyridin-2-ol (rxn47057)